Pathway: L-threonine degradation via oxydo-reductase pathway
Organism: Yersinia enterocolitica serotype O:8 / biotype 1B (strain NCTC 13174 / 8081)

Class: Amino-acid degradation

Sub-pathway: glycine from L-threonine
Step 1 of 2: L-threonine 3-dehydrogenase, gene tdh (YE0074), UniProt A1JHX8, EC 1.1.1.103
  L-threonine + NAD(+) = (2S)-2-amino-3-oxobutanoate + NADH + H(+) [RHEA:13161]
  Cofactors: Zn(2+)
  Location: Cytoplasm
  Function: Catalyzes the NAD(+)-dependent oxidation of L-threonine to 2-amino-3-ketobutyrate.
  Evidence for the pathway: by sequence model
